Target: isocitrate dehydrogenase (NADP(+)) 2
Class: enzyme
Family: Isocitrate dehydrogenases
Genes: human IDH2; mouse Idh2; rat Idh2

Ligands:
- Approved drug: enasidenib (inhibitor, binding; human)
- Approved drug: vorasidenib (inhibitor, inhibition; human; PMID 32071674)
- LY3410738 (inhibitor, inhibition; pIC50 6.1; human)